Organism: Homo sapiens
Source: DisGeNet, disease

Members (6):
1. CYP17A1, CYP2D6, GRIA1, GRIA3, GRIK2, PRL

Category: Hypoactive Sexual Desire Disorder